Pathway: pyridoxine 5'-phosphate biosynthesis
Organism: Yersinia pestis bv. Antiqua (strain Antiqua)

Class: Cofactor biosynthesis

Sub-pathway: pyridoxine 5'-phosphate from D-erythrose 4-phosphate
Step 1 of 5: D-erythrose-4-phosphate dehydrogenase, gene epd (YPA_0342), UniProt Q1CB62, EC 1.2.1.72
  D-erythrose 4-phosphate + NAD(+) + H2O = 4-phospho-D-erythronate + NADH + 2 H(+) [RHEA:12056]
  Location: Cytoplasm
  Function: Catalyzes the NAD-dependent conversion of D-erythrose 4-phosphate to 4-phosphoerythronate.
  Evidence for the pathway: by sequence model
Step 2 of 5: Erythronate-4-phosphate dehydrogenase, gene pdxB (YPA_2080), UniProt Q1C676, EC 1.1.1.290
  4-phospho-D-erythronate + NAD(+) = (R)-3-hydroxy-2-oxo-4-phosphooxybutanoate + NADH + H(+) [RHEA:18829]
  Location: Cytoplasm
  Evidence for the pathway: by sequence model
Step 3 of 5: Phosphoserine aminotransferase, gene serC (YPA_0680), UniProt Q1CA74, EC 2.6.1.52
  O-phospho-L-serine + 2-oxoglutarate = 3-phosphooxypyruvate + L-glutamate [RHEA:14329]
  4-(phosphooxy)-L-threonine + 2-oxoglutarate = (R)-3-hydroxy-2-oxo-4-phosphooxybutanoate + L-glutamate [RHEA:16573]
  Cofactors: pyridoxal 5'-phosphate
  Location: Cytoplasm
  Function: Catalyzes the reversible conversion of 3-phosphohydroxypyruvate to phosphoserine and of 3-hydroxy-2-oxo-4-phosphonooxybutanoate to phosphohydroxythreonine.
  Evidence for the pathway: by sequence model
